MNN4 (SGD:S000001684)
Organism: Saccharomyces cerevisiae S288C
Type: Gene Ontology causal activity model

Annotated activities:
- MNN4 has enzyme activator activity; input KTR6 [PMID 9459307]
- MNN4 acts in protein N-linked glycosylation [PMID 9023541]
- MNN4 acts in protein O-linked glycosylation [PMID 9813355]